Organisms with evidence: Streptococcus thermophilus, Homo sapiens, Escherichia coli str. K-12 substr. MG1655, Aspergillus fumigatus Af293, Mycobacterium tuberculosis H37Rv, Bacillus subtilis subsp. subtilis str. 168, Arabidopsis thaliana, Aspergillus nidulans, Acinetobacter calcoaceticus, Thermotoga maritima, Cucumis melo, Saccharomyces cerevisiae, Bacillus subtilis, Pseudomonas aeruginosa, Bifidobacterium longum, Lactococcus lactis, Solanum tuberosum, Yersinia enterocolitica (type O:8)
Source: MetaCyc

Reaction steps:
1. UDP-α-D-galactose <=> UDP-α-D-glucose (EC 5.1.3.2)
   enzyme: UDP-glucose-4-epimerase [Streptococcus thermophilus], encoded by galE (P21977)
   enzyme: UDP-galactose 4-epimerase [Homo sapiens], encoded by GALE (Q14376); cofactors: NAD+
   enzyme: UDP-glucose 4-epimerase [Escherichia coli], encoded by galE (b0759); cofactors: NAD+; inhibited by UMP (competitive), UDP-α-D-fucopyranose (competitive), 8-anilinonaphthalenesulfonate (competitive), p-(bromoacetamido)phenyl uridyl pyrophosphate (irreversible), P1-uridyl-P2-phenyl diphosphate (competitive), uridine-5'-diphosphate chloroacetol, uridine-5'-diphosphate bromoacetol, P1-uridyl-P2-methyl diphosphate; located in cytosol
   enzyme: UDP-glucose 4-epimerase [Aspergillus fumigatus], encoded by uge5 (Q4WV46)
   enzyme: UDP-galactose 4-epimerase [Mycobacterium tuberculosis], encoded by galE1 (Rv3634c); cofactors: NAD+; located in cytosol, inner membrane (sensu Actinobacteria)
   enzyme: UDP-galactose 4-epimerase [Bacillus subtilis], encoded by galE (BSU38860)
   enzyme: UDP-D-glucose/UDP-D-galactose 4-epimerase [Arabidopsis thaliana], encoded by UGE1 (At1g12780); cofactors: NAD+; inhibited by NADPH, UDP, UDP-α-D-glucuronate, UDP-L-arabinose, NADH, UDP-N-acetyl-α-D-glucosamine, UDP-α-D-xylose
   enzyme: UDP-galactose 4-epimerase, gene not recorded; cofactors: NAD+; inhibited by NADH (competitive)
   enzyme: UDP-glucose 4-epimerase [Emericella nidulans], encoded by ugeA (C8VAU8); located in cytoplasm
   follows step 4
2. β-D-galactopyranose <=> α-D-galactopyranose (EC 5.1.3.3)
   enzyme: aldose-1-epimerase [Streptococcus thermophilus], encoded by galM (P21955)
   enzyme: mutarotase [Acinetobacter calcoaceticus], encoded by mro (P05149); located in periplasm (sensu Gram-negative Bacteria)
   enzyme: Aldose 1-epimerase [Homo sapiens], encoded by GALM (BLOCK25)
   enzyme: galactose-1-epimerase [Escherichia coli], encoded by galM (b0756); inhibited by D-mannose (competitive), 2-deoxy-D-glucose (competitive); located in cytosol
3. α-D-galactopyranose + ATP <=> H+ + α-D-galactose 1-phosphate + ADP (EC 2.7.1.6)
   enzyme: galactokinase [Thermotoga maritima], encoded by galK (TM_1190)
   enzyme: galactokinase, gene not recorded; activated by Mn2+, Mg2+, Co2+; inhibited by ADP (noncompetitive), Zn2+, Hg2+, Cu2+, α-D-galactose 1-phosphate (competitive)
   enzyme: galactokinase [Homo sapiens], encoded by GALK1 (P51570); located in cytoplasm
   enzyme: galactokinase [Cucumis melo], encoded by GALK (B6V3B9)
   enzyme: galactokinase [Escherichia coli], encoded by galK (b0757); cofactors: Mg2+; activated by 2-mercaptoethanol; located in cytosol
   enzyme: galactokinase [Arabidopsis thaliana], encoded by AGK1 (At3g06580)
4. UDP-α-D-glucose + α-D-galactose 1-phosphate <=> UDP-α-D-galactose + α-D-glucopyranose 1-phosphate (EC 2.7.7.12)
   enzyme: galactose 1-phosphate uridyl transferase, gene not recorded
   enzyme: galactose-1-phosphate uridylyltransferase [Cucumis melo], encoded by UT (Q19TV7)
   enzyme: galactose-1-phosphate uridylyltransferase [Homo sapiens], encoded by GALT (P07902)
   enzyme: UDP-glucose:α-D-galactose-1-phosphate uridylyltransferase [Escherichia coli], encoded by galT (b0758); cofactors: Fe2+, Zn2+; located in cytosol
   follows step 1
5. α-D-glucopyranose 1-phosphate <=> D-glucopyranose 6-phosphate (EC 5.4.2.2)
   enzyme: phosphoglucomutase [Saccharomyces cerevisiae], encoded by PGM2 (YMR105C); inhibited by Li+
   enzyme: phosphoglucomutase [Homo sapiens], encoded by PGM2 (MSTP006)
   enzyme: phosphoglucomutase [Arabidopsis thaliana], encoded by PGM (At5g51820)
   enzyme: phosphoglucomutase [Saccharomyces cerevisiae], encoded by PGM1 (YKL127W)
   enzyme: α-phosphoglucomutase [Bacillus subtilis], encoded by pgcA (BSU09310)
   enzyme: phosphoglucomutase [Pseudomonas aeruginosa], encoded by algC (PA5322); cofactors: Mg2+
   enzyme: α-phosphoglucomutase, gene not recorded (protein StpPGM)
   enzyme: phosphoglucomutase [Homo sapiens], encoded by PGM2 (MSTP006); activated by Mg2+ (allosteric)
   enzyme: phosphoglucomutase [Escherichia coli], encoded by pgm (b0688); cofactors: Mg2+; activated by α-glucose 1,6-bisphosphate, L-cysteine; inhibited by acetyl-CoA (noncompetitive), GTP (noncompetitive), Be2+, p-chloromercuribenzoate, α-glucose 1,6-bisphosphate (competitive), Mn2+, Fe2+, dTDP (noncompetitive), α-D-glucopyranose 1-phosphate (competitive), Cu+, coenzyme A (noncompetitive), Al3+; located in cytosol
   enzyme: phosphoglucomutase [Mycobacterium tuberculosis], encoded by pgmA (I6Y2G3); inhibited by β-D-fructose 2,6-bisphosphate (competitive); located in cytosol
   enzyme: phosphoglucomutase [Homo sapiens], encoded by PGM1 (P36871); cofactors: Mg2+; located in cytoplasm
   enzyme: phosphoglucomutase [Bifidobacterium longum], encoded by pgmA
   enzyme: phosphoglucomutase [Lactococcus lactis], encoded by pgmA
   enzyme: phosphoglucomutase [Solanum tuberosum], encoded by pgm II
   enzyme: phosphoglucomutase [Yersinia enterocolitica (type O:8)], encoded by pgm (A1JQP9)

Genes (24): galE, GALE, uge5, galE1, UGE1, ugeA, galM, mro, GALM, galK, GALK1, GALK, AGK1, UT, GALT, galT, PGM2, PGM, PGM1, pgcA, algC, pgm, pgmA, pgm II

The pathway described above is: D-galactose degradation I (Leloir pathway)

Identifier: PWY-6317
Synonyms: Leloir pathway
Pathway class: Galactose Degradation
Linked pathways: β-D-galactopyranose -> lactose degradation III; α-D-glucopyranose 1-phosphate -> glucose and glucose-1-phosphate degradation; D-glucopyranose 6-phosphate -> glycolysis I (from glucose 6-phosphate)
Expected taxonomic range: Fungi; Embryophyta; Bacteria
